Automatic matches of the figure's words to Homo sapiens gene names (unchecked): SRC, LIF, MMP1, MMP10

Caption: Signaling pathways activated in chondrocytes by fibronectin fragments. This figure only shows proteins studied to date in adult articular chondrocytes and is not a complete representation of all integrin signaling proteins. Peptides and fibronectin fragments containing the RGD cell binding sequence can bind to the α5β1 integrin and initiate a cell signaling cascade that results in increased expression of a host of pro-inflammatory mediators and matrix degrading enzymes. Fibronectin fragments such as the 29 kD N-terminal fragment which does not have an RGD sequence also appear to bind to and signal through the α5β1 integrin. Reactive oxygen species and the small GTPase Rac1 are required for the activation of gene expression but it is not clear precisely where in the pathway they act.
Paper: Integrins and chondrocyte–matrix interactions in articular cartilage. Richard F. Loeser. Matrix Biol. 2014 Oct;39:11-16. PMC4699681, Fig. 1
Pathway figure: Signaling pathways activated in chondrocytes by fibronectin fragments
